TRNA-queuosine biosynthesis in Shewanella halifaxensis (strain HAW-EB4)

Class: tRNA modification

Member: S-adenosylmethionine:tRNA ribosyltransferase-isomerase, gene queA (Shal_1553), UniProt B0TND3, EC 2.4.99.17
  7-aminomethyl-7-carbaguanosine(34) in tRNA + S-adenosyl-L-methionine = epoxyqueuosine(34) in tRNA + adenine + L-methionine + 2 H(+) [RHEA:32155]
  Location: Cytoplasm
  Evidence for the pathway: by sequence model
Member: Queuine tRNA-ribosyltransferase, gene tgt (Shal_1554), UniProt B0TND4, EC 2.4.2.29
  7-aminomethyl-7-carbaguanine + guanosine(34) in tRNA = 7-aminomethyl-7-carbaguanosine(34) in tRNA + guanine [RHEA:24104]
  Cofactors: Zn(2+)
  Evidence for the pathway: by sequence model
